3-Dehydro-L-gulonate
KEGG compound C00618

[Properties]
Formula: C6H10O7
Exact mass: 194.0427
Mol weight: 194.14

[Reactions]
3-Dehydro-L-gulonate <=> L-Xylulose + CO2 (R01905, EC 4.1.1.34)
3-Dehydro-L-gulonate + NAD+ <=> (4R,5S)-4,5,6-Trihydroxy-2,3-dioxohexanoate + NADH + H+ (R02637, EC 1.1.1.130)
3-Dehydro-L-gulonate + NADP+ <=> (4R,5S)-4,5,6-Trihydroxy-2,3-dioxohexanoate + NADPH + H+ (R02639, EC 1.1.1.130)
L-Gulonate + NAD+ <=> 3-Dehydro-L-gulonate + NADH + H+ (R02640, EC 1.1.1.45)
3-Dehydro-L-gulonate + ATP <=> 3-Dehydro-L-gulonate 6-phosphate + ADP (R07127, EC 2.7.1.53)

[Pathways]
Pentose and glucuronate interconversions (map00040)
Ascorbate and aldarate metabolism (map00053)
Metabolic pathways (map01100)

[Modules]
Glucuronate pathway (uronate pathway) (M00014)

[Cross-references]
PubChem: 3892
NIKKAJI: J2.729.793E
